(Gal)1 (Glc)1 (Cer)1
KEGG glycan G09032

Properties:
* Mass: 324.3 (Cer)
* Composition: (Gal)1 (Glc)1 (Cer)1

Cross-references:
* CCSD
* GlyTouCan: G87251UV
* JCGGDB: JCGG-STR025216
